Operon: sulA
Organism: Escherichia coli K-12 MG1655
Source: RegulonDB 14.5
Location: 1020410-1020919, reverse strand
Promoter sequences: the transcription start is the capital letter

Genes in order:
1. sulA (b0958): cell division inhibitor SulA

Transcription units:
- sulA, from promoter sulAp (sigma70), start -28 from sulA, sequence cgaggctctttccgaaaatagggttgatctttgttgtcactggatgtactgtacatccatAcagtaactcacaggggctgg; repressed by RcdA, LexA. Unrated evidence, PMID 36142827.
